SLC33A1 (Homo sapiens): relations recorded in HumanCyc
Pathway Commons derived these pairs by rule from the database's reactions. Any PMIDs belong to those reactions, and may not test the pair.

SLC33A1 catalyses a step that follows the step catalysed by ABHD14B [PMID 31478652]; ACAA1 [PMID 6766863, 11330072]; ACAA2 [PMID 6361812, 8132483, 14598172, 18371312, 20195903, 20490924]; ACAT1 [PMID 5725512, 17371050]; ACAT2 [PMID 12739170, 15733928]; ACLY [PMID 1371749, 2295639, 9096318, 12739170, 19061983, 22102020 and 7 more]; ACSS1; ACSS2 [PMID 9096318, 10843999, 12623130, 12739170, 19061983, 22243965]; ACSS3; ALDH1B1; ALDH3A1; ALDH3B1; ALDH3B2; ALDH6A1 [PMID 1527093]; HADHB; HMGCL [PMID 8027038]; HMGCLL1 [PMID 9096318, 19061983, 22243965, 22847177, 22865860]; MLYCD [PMID 10455107, 12739170]; SCP2 [PMID 10706581].
SLC33A1 controls transport of the chemical acetyl-CoA(4-) [PMID 9096318, 12739170, 19061983].